# High-throughput cluster 343
Organism: Saccharomyces cerevisiae S288C
Source: YHTP2008, clusters from affinity purification and mass spectrometry

Subunits:
1. ATP1
2. YOR1

Related known complex: F0/F1 ATP synthase (complex V)